creatinine degradation (BRENDA pathway; reactions matched in BKMS-react)

- creatininase (EC 3.5.2.10): creatinine + H2O = creatine
   note: natural substrates
   ids: KEGG R01884; MetaCyc CREATININASE-RXN; SABIO-RK 1944; BRENDA BR19257
- creatinine deaminase (EC 3.5.4.21): creatinine + H2O = N-methylhydantoin + NH3
   note: natural substrates
   ids: KEGG R02922; MetaCyc CREATININE-DEAMINASE-RXN; BRENDA BR29524
- sarcosine dehydrogenase (EC 1.5.8.3) [Homo sapiens SARDH; Mus musculus Sardh]: sarcosine + 5,6,7,8-tetrahydrofolate + electron-transfer flavoprotein = glycine + 5,10-methylenetetrahydrofolate + reduced electron-transfer flavoprotein
   note: natural substrates, protein
   ids: KEGG R00611; BRENDA BR36913
- dimethylglycine dehydrogenase (EC 1.5.8.4) [Homo sapiens DMGDH; Mus musculus Dmgdh]: N,N-dimethylglycine + 5,6,7,8-tetrahydrofolate + electron-transfer flavoprotein = sarcosine + 5,10-methylenetetrahydrofolate + reduced electron-transfer flavoprotein
   note: natural substrates, protein
   ids: KEGG R01565; BRENDA BR36914
- creatinase (EC 3.5.3.3): creatine + H2O = sarcosine + urea
   note: natural substrates
   ids: KEGG R01566; MetaCyc CREATINASE-RXN; BRENDA BR29522
- N-methylhydantoinase (ATP-hydrolysing) (EC 3.5.2.14): ATP + N-methylhydantoin + 2 H2O = ADP + phosphate + N-carbamoylsarcosine
   note: natural substrates
   ids: KEGG R03187; MetaCyc 3.5.2.14-RXN; BRENDA BR26104
- sarcosine oxidase (formaldehyde-forming) (EC 1.5.3.1) [Homo sapiens PIPOX; Mus musculus Pipox; Arabidopsis thaliana At2g24580]; 4-methylaminobutanoate oxidase (formaldehyde-forming) (EC 1.5.3.19); no enzyme assigned: sarcosine + H2O + O2 = glycine + formaldehyde + H2O2
   note: natural substrates
   ids: KEGG R00610; MetaCyc SARCOX-RXN; SABIO-RK 1001; BRENDA BR36905
- N-carbamoylsarcosine amidase (EC 3.5.1.59): N-carbamoylsarcosine + H2O = sarcosine + CO2 + NH3
   note: natural substrates
   ids: KEGG R01563; MetaCyc N-CARBAMOYLSARCOSINE-AMIDASE-RXN; BRENDA BR22703
Gene names in square brackets are Swiss-Prot proteins with that EC number.